Regulated operon: nprE
Species: Bacillus subtilis 168
Database: DBTBS 4.1

Genes; Synonyms; Direction; Genome position; function, COG ID and conserved groups, where given
nprE; -; 1540036..1541601; COG3227E
Operon evidence: Genome analysis
Reference: Genbank AF012285
Comments:
Binding factor
Regulation; Location; Absolute position; Binding seq.(cis-element); Experimental evidence
DegU; Positive; ND; ND; ND
Kunst F, et al. (1974): neutral protease activity; DB Ayusawa D, et al. (1975): protease activity; DB Yoneda Y & Maruo B (1975): neutral protease activity; DB Lepesant JA, et al. (1976): Microbiology-1976, edited by David Schlessinger; pages 58-69: DB, metal protease activity Tanaka T & Kawata M (1988): neutral protease activity; DB
Hpr; Negative; -107:-82; 1541717..1541742; CTTGATATTATTCAACAAAAACAAAC
Higerd TB, et al. (1972): neutral protease activity Kallio PT, et al. (1991): GS FT
Hpr; Negative; -26:-4; 1541639..1541661; GAATGCTAGTTTAATATAACAAT
Higerd TB, et al. (1972): neutral protease activity Kallio PT, et al. (1991): GS FT
PaiA; Negative; ND; ND; ND
Honjo M, et al. (1990): DB HB
PaiB; Negative; ND; ND; ND
Honjo M, et al. (1990): DB HB
TenA; Positive; ND; ND; ND
Pang AS, et al. (1991): DB
Terminator sequence; Absolute position; Position from stop codon; Free energy [kcal/mol]
Downstream of
GAAAAGCCTGAGATCCCTCAGGCTTTTATTGTTACATA >>>>>>> <<<<<<<
nprE
